Putative monooxygenase YdhR (ydhR, b1667, UniProt P0ACX3)

Organism: Escherichia coli K-12 MG1655
EC: 1.-.-.-
General function: oxidoreductase activity
Specific function: May function as monoxygenase and play a role in the metabolism of aromatic compounds.

Gene Ontology:
Function: oxidoreductase activity